Type: protein
Organism: Homo sapiens

Curated causal relations that act on it:
BLK (Tyrosine-protein kinase Blk) up-regulates the activity of [this protein] by phosphorylation at Tyr294 (YETADGGyMTLNPRA), Tyr310 (TDDDKNIyLTLPPND).
  Evidence (PMID 8756631; in vitro): Fyn and Blk definitely phosphorylate Y-282 in the ITAM of FcgRIIa/c, whereas the non-ITAM tyrosine residue (Y-275) becomes phosphorylated by Syk, as the phosphorylation of double point mutants shows. In addition to these tyrosine residues, Fyn, Blk, and Syk might phosphorylate the most C-terminal tyrosine residue (Y-298) because altering this tyrosine residue together with one of the tyrosine residues clearly shown to be phosphorylated by the respective PTK results in the abrogation of phosphorylation

FYN (Tyrosine-protein kinase Fyn) up-regulates the activity of [this protein] by phosphorylation at Tyr294 (YETADGGyMTLNPRA).
  Evidence (PMID 8756631; in vitro): Fyn and Blk definitely phosphorylate Y-282 in the ITAM of FcgRIIa/c, whereas the non-ITAM tyrosine residue (Y-275) becomes phosphorylated by Syk, as the phosphorylation of double point mutants shows. In addition to these tyrosine residues, Fyn, Blk, and Syk might phosphorylate the most C-terminal tyrosine residue (Y-298) because altering this tyrosine residue together with one of the tyrosine residues clearly shown to be phosphorylated by the respective PTK results in the abrogation of phosphorylation

LYN (Tyrosine-protein kinase Lyn) up-regulates the activity of [this protein] by phosphorylation at Tyr310 (TDDDKNIyLTLPPND).
  Evidence (PMID 8756631; in vitro): Fyn and Blk definitely phosphorylate Y-282 in the ITAM of FcgRIIa/c, whereas the non-ITAM tyrosine residue (Y-275) becomes phosphorylated by Syk, as the phosphorylation of double point mutants shows. In addition to these tyrosine residues, Fyn, Blk, and Syk might phosphorylate the most C-terminal tyrosine residue (Y-298) because altering this tyrosine residue together with one of the tyrosine residues clearly shown to be phosphorylated by the respective PTK results in the abrogation of phosphorylation

SYK (Tyrosine-protein kinase SYK) up-regulates the activity of [this protein] by phosphorylation at Tyr287 (PEETNNDyETADGGY), Tyr310 (TDDDKNIyLTLPPND).
  Evidence (PMID 8756631; in vitro): Fyn and Blk definitely phosphorylate Y-282 in the ITAM of FcgRIIa/c, whereas the non-ITAM tyrosine residue (Y-275) becomes phosphorylated by Syk, as the phosphorylation of double point mutants shows. In addition to these tyrosine residues, Fyn, Blk, and Syk might phosphorylate the most C-terminal tyrosine residue (Y-298) because altering this tyrosine residue together with one of the tyrosine residues clearly shown to be phosphorylated by the respective PTK results in the abrogation of phosphorylation

Regulated entity: FCGR2C
Identifier: P31995
Protein name: Low affinity immunoglobulin gamma Fc region receptor II-c